Relations of Homo sapiens DPP10 in Comparative Toxicogenomics Database, through Pathway Commons
Gene-to-gene relations here were derived automatically, often by joining two papers through a shared chemical. They need not mean that one gene acts on the other.

DPP10 has its expression controlled by NOG [PMID 27188386].
DPP10 is affected by 2-palmitoylglycerol [PMID 37199045]; CGP 52608 [PMID 28238834]; CH-223191 [PMID 29753051]; benzo[a]pyrene [PMID 27901495]; bisphenol A [PMID 31601247]; bisphenol F [PMID 31601247]; cadmium atom [PMID 35301059]; deguelin [PMID 33512557]; dorsomorphin [PMID 27188386]; methylmercury chloride [PMID 28001369]; picoxystrobin [PMID 33512557]; valproic acid [PMID 23179753, 24383497, 24935251, 25979313, 26272509, 27188386 and 2 more].
DPP10 is in a complex with RORA.